A glycan

[Properties]
  Mass: 5512.8 (Asn)
  Composition: (GlcNAc)2 (Man)31 (P)1 (Asn)1

[Pathways]
  Various types of N-glycan biosynthesis (map00513)
  Metabolic pathways (map01100)

Name of this glycan: (GlcNAc)2 (Man)31 (P)1 (Asn)1
KEGG glycan G13050
